CD244: innate immunity interactions
Curated in InnateDB. Organism: Homo sapiens.

- CD244 physically associates with SH2D1A (physical association). anti bait coimmunoprecipitation, natural killer cell, lyphoma cell line, PMID 15187115